iCstr1197FB23 (BioModels MODEL2304270003): Xylene degradation
Organism: Corynebacterium striatum
1 reaction.

1. 4-hydroxy-2-oxopentanoate aldolase (HOPNTAL), EC 4.1.2.n4, 4.1.3.39
   4-Hydroxy-2-oxopentanoate => Acetaldehyde + Pyruvate  (default)